Type: protein
Organism: Homo sapiens

Targets:
[this protein] up-regulates STAT3 (indirect). PMID 29207625
[this protein] is a component of [this protein]/HMOX1 (complex). PMID 22503972

Regulator: STC2
Identifier: O76061
Protein name: Stanniocalcin-2